Pathway figure: Biogenesis, composition, and application of exosomes
Paper: Advancing Tissue Damage Repair in Geriatric Diseases: Prospects of Combining Stem Cell-Derived Exosomes with Hydrogels. Ling Shi, et al. Int J Nanomedicine. 2024;19(NA). PMC11068057, F2

Caption: Biogenesis, composition, and application of exosomes. (A) The biosynthetic pathway of exosomes; (B) Composition of exosomes: proteins, nucleic acids, lipids, receptors, etc; (C) The primary applications of exosomes: diagnosis and treatment of diseases, novel carriers for drug transport, etc. (Image created with BioRender.com)
